Organism: Yersinia enterocolitica serotype O:8 / biotype 1B (strain NCTC 13174 / 8081)

Member: 3-ketoacyl-CoA thiolase, gene fadA (YE0267), UniProt A1JIG3, EC 2.3.1.16
  an acyl-CoA + acetyl-CoA = a 3-oxoacyl-CoA + CoA [RHEA:21564]
  Location: Cytoplasm
  Function: Catalyzes the final step of fatty acid oxidation in which acetyl-CoA is released and the CoA ester of a fatty acid two carbons shorter is formed.
  Evidence for the pathway: by sequence model
Member: Fatty acid oxidation complex subunit alpha, gene fadB (YE0268), UniProt A1JIG4, EC 4.2.1.17, 5.1.2.3, 5.3.3.8, 1.1.1.35
  a (3S)-3-hydroxyacyl-CoA + NAD(+) = a 3-oxoacyl-CoA + NADH + H(+) [RHEA:22432]
  a (3S)-3-hydroxyacyl-CoA = a (2E)-enoyl-CoA + H2O [RHEA:16105]
  a 4-saturated-(3S)-3-hydroxyacyl-CoA = a (3E)-enoyl-CoA + H2O [RHEA:20724]
  (3S)-3-hydroxybutanoyl-CoA = (3R)-3-hydroxybutanoyl-CoA [RHEA:21760]
  a (3Z)-enoyl-CoA = a 4-saturated (2E)-enoyl-CoA [RHEA:45900]
  a (3E)-enoyl-CoA = a 4-saturated (2E)-enoyl-CoA [RHEA:45228]
  Evidence for the pathway: by sequence model
Member: 3-ketoacyl-CoA thiolase, gene fadI (YE1276), UniProt A1JK23, EC 2.3.1.16
  an acyl-CoA + acetyl-CoA = a 3-oxoacyl-CoA + CoA [RHEA:21564]
  Location: Cytoplasm
  Function: Catalyzes the final step of fatty acid oxidation in which acetyl-CoA is released and the CoA ester of a fatty acid two carbons shorter is formed.
  Evidence for the pathway: by sequence model
Member: Fatty acid oxidation complex subunit alpha, gene fadJ (YE1277), UniProt A1JK30, EC 4.2.1.17, 5.1.2.3, 1.1.1.35
  a (3S)-3-hydroxyacyl-CoA = a (2E)-enoyl-CoA + H2O [RHEA:16105]
  a 4-saturated-(3S)-3-hydroxyacyl-CoA = a (3E)-enoyl-CoA + H2O [RHEA:20724]
  a (3S)-3-hydroxyacyl-CoA + NAD(+) = a 3-oxoacyl-CoA + NADH + H(+) [RHEA:22432]
  (3S)-3-hydroxybutanoyl-CoA = (3R)-3-hydroxybutanoyl-CoA [RHEA:21760]
  Location: Cytoplasm
  Function: Catalyzes the formation of a hydroxyacyl-CoA by addition of water on enoyl-CoA. Also exhibits 3-hydroxyacyl-CoA epimerase and 3-hydroxyacyl-CoA dehydrogenase activities.
  Evidence for the pathway: by sequence model

Pathway: fatty acid beta-oxidation (lipid metabolism) in Yersinia enterocolitica serotype O:8 / biotype 1B (strain NCTC 13174 / 8081).
